OptFlux repository model iOD907: Riboflavin metabolism
Organism: Kluyveromyces lactis NRRL Y-1140
12 reactions and 15 genes.

1. R07281 C3 (D-Ribulose5-phosphate<=>L-3,4-Dihydroxybutan-2-one4-phosphate+Formate) (00784), EC 4.1.99.12
   C00199_D-Ribulose 5-phosphate_C5H11O8P <=> C00058 Formate + C15556_L-3,4-Dihydroxybutan-2-one 4-phosphate_C4H9O6P  (cytoplasmic)
   Genes: RIB3_KLULA_KLLA0B07755g

2. R04457 C3 (5-Amino-6-(1-D-ribitylamino)uracil+L-3,4-Dihydroxybutan-2-one4-phosphate=>6,7-Dimethyl-8-(D-ribityl)lumazine+2H2O+Orthophosphate) (01409), EC 2.5.1.78
   C15556_L-3,4-Dihydroxybutan-2-one 4-phosphate_C4H9O6P + C04732 5-Amino-6-(1-D-ribitylamino)uracil => C04332 6,7-Dimethyl-8-(D-ribityl)lumazine + 2 C00001 H2O + C00009 Orthophosphate  (cytoplasmic)
   Genes: RIB4_KLULA_KLLA0E01959g

3. R00160 C3 (FAD+H2O=>AMP+FMN) (00354), EC 3.6.1.18, 3.6.1.9
   C00001 H2O + C00016 FAD => C00061 FMN + C00020 AMP  (cytoplasmic)
   Genes: NPP1_KLULA_KLLA0A11374g

4. R00548 C3 (FMN+H2O=>Riboflavin+Orthophosphate) (00475), EC 3.1.3.2
   C00001 H2O + C00061 FMN => C00255 Riboflavin + C00009 Orthophosphate  (cytoplasmic)
   Genes: LTP1_KLULA_KLLA0B09174g or PHO3_KLULA_KLLA0C19338g or PHO5_A_KLLA0A00176g or PHO5_D_KLLA0D00258g or PHO5_E_KLLA0E24949g or PHO5_KLLA0B00286g or PHOX_KLULA_KLLA0B14839g

5. R00549 C3 (ATP+Riboflavin=>ADP+FMN) (00007), EC 2.7.1.26
   C00255 Riboflavin + C00002 ATP => C00061 FMN + C00008 ADP  (cytoplasmic)
   Genes: FMN1_KLLA0C15213g

6. R00161 C3 (ATP+FMN=>Diphosphate+FAD) (01606), EC 2.7.7.2
   C00061 FMN + C00002 ATP => C00013 Diphosphate + C00016 FAD  (cytoplasmic)
   Genes: FAD1_KLULA_KLLA0E13377g

7. R07280 C3 (5-Amino-6-(5'-phospho-D-ribitylamino)uracil+H2O=>5-Amino-6-(1-D-ribitylamino)uracil+Orthophosphate) (00367)
   C00001 H2O + C04454 5-Amino-6-(5'-phospho-D-ribitylamino)uracil => C04732 5-Amino-6-(1-D-ribitylamino)uracil + C00009 Orthophosphate  (cytoplasmic)
   Genes: RIB3_KLULA_KLLA0B07755g

8. R00425 C3 (GTP+3H2O=>Formate+2,5-Diamino-6-(5-phospho-D-ribosylamino)pyrimidin-4(3H)-one+Diphosphate) (01105), EC 3.5.4.25
   3 C00001 H2O + C00044 GTP => C00058 Formate + C01304 2,5-Diamino-6-(5-phospho-D-ribosylamino)pyrimidin-4(3H)-one + C00013 Diphosphate  (cytoplasmic)
   Genes: RIB1A_KLULA_KLLA0B12375g

9. R09376 C3 (2,5-Diamino-6-(5-phospho-D-ribosylamino)pyrimidin-4(3H)-one+NADPH+H+<=>2,5-Diamino-6-(5-phospho-D-ribitylamino)pyrimidin-4(3H)-one+NADP+) (00682), EC 1.1.1.302
   C01304 2,5-Diamino-6-(5-phospho-D-ribosylamino)pyrimidin-4(3H)-one + C00005 NADPH + C00080 H+ <=> C00006 NADP+ + C18910 2,5-Diamino-6-(5-phospho-D-ribitylamino)pyrimidin-4(3H)-one  (cytoplasmic)
   Genes: RIB7_KLLA0F21120g

10. R09375 C3 (2,5-Diamino-6-(5-phospho-D-ribosylamino)pyrimidin-4(3H)-one+NADH+H+<=>2,5-Diamino-6-(5-phospho-D-ribitylamino)pyrimidin-4(3H)-one+NAD+) (00687), EC 1.1.1.302
   C01304 2,5-Diamino-6-(5-phospho-D-ribosylamino)pyrimidin-4(3H)-one + C00004 NADH + C00080 H+ <=> C00003 NAD+ + C18910 2,5-Diamino-6-(5-phospho-D-ribitylamino)pyrimidin-4(3H)-one  (cytoplasmic)
   Genes: RIB7_KLLA0F21120g

11. R09377 C3 (2,5-Diamino-6-(5-phospho-D-ribitylamino)pyrimidin-4(3H)-one+H2O<=>5-Amino-6-(5'-phospho-D-ribitylamino)uracil+NH3) (01486)
   C00001 H2O + C18910 2,5-Diamino-6-(5-phospho-D-ribitylamino)pyrimidin-4(3H)-one <=> C00014 NH3 + C04454 5-Amino-6-(5'-phospho-D-ribitylamino)uracil  (cytoplasmic)

12. R00066 C3 (26,7-Dimethyl-8-(D-ribityl)lumazine=>Riboflavin+5-Amino-6-(1-D-ribitylamino)uracil) (00135), EC 2.5.1.9
   2 C04332 6,7-Dimethyl-8-(D-ribityl)lumazine => C04732 5-Amino-6-(1-D-ribitylamino)uracil + C00255 Riboflavin  (cytoplasmic)
   Genes: RIB5_KLULA_KLLA0D15895g

Genes: FMN1_KLLA0C15213g, RIB5_KLULA_KLLA0D15895g, NPP1_KLULA_KLLA0A11374g, RIB3_KLULA_KLLA0B07755g, LTP1_KLULA_KLLA0B09174g, PHO3_KLULA_KLLA0C19338g, PHO5_A_KLLA0A00176g, PHO5_D_KLLA0D00258g, PHO5_E_KLLA0E24949g, PHO5_KLLA0B00286g, PHOX_KLULA_KLLA0B14839g, RIB7_KLLA0F21120g, RIB1A_KLULA_KLLA0B12375g, RIB4_KLULA_KLLA0E01959g, FAD1_KLULA_KLLA0E13377g